Organism: Homo sapiens
Source: UbiBrowser, known E3 ligase substrates

Substrates (2):
- IFIH1 (interferon induced with helicase C domain 1): PMID 29117565
- RIGI (RNA sensor RIG-I): PMID 29117565

E3 family: RING
E3 ubiquitin ligase: TRIM40 (tripartite motif containing 40)
